Possible Homo sapiens genes, matched automatically to the figure's text: ESR1, LPP, PDGFD

Caption: Twenty-nine probe sets (representing 26 genes) were identified as uniquely dysregulated in the differential expression analyses of dorsal versus tail lesions and dorsal versus facial lesions. These 26 genes were used as input in Ingenuity's Pathway Analysis tool. This tool generates networks by attempting to connect submitted genes of interest together using Ingenuity’s Knowledge Base constructed from curated literature. The cell morphology and connective tissue-associated cancer network (A) and the cellular development and growth-associated cancer network (B) are (statistically) significantly associated with the function of cancer. Red is upregulation while green is downregulation.
Paper: Immune Status, Strain Background, and Anatomic Site of Inoculation Affect Mouse Papillomavirus (MmuPV1) Induction of Exophytic Papillomas or Endophytic Trichoblastomas. John P. Sundberg, et al. PLoS One. 2014;9(12):e113582. PMC4256377, Figure 7
Pathway figure: Immune Status, Strain Background, and Anatomic Site of Inoculation Affect Mouse Papillomavirus (MmuPV1) Induction of Exophytic Papillomas or Endophytic Trichoblastomas
